Cytotoxicity leading to bronchioloalveolar adenomas and carcinomas
Organism: Homo sapiens. WikiPathways WP5666.
Classified as: respiratory system disease pathway; bronchial epithelial cell; club cell

Molecular Adverse Outcome Pathway for AOP 109, "Cytotoxicity leading to bronchioloalveolar adenomas and carcinomas (in mouse)". Key Event nodes and the relationships between them are from AOP-Wiki RDF 97191db (2026-08-01); the green pathway nodes are the molecular pathways mapped to each Key Event and approved in the molAOP Builder (snapshot 2026-08-13). The source AOP was developed in a non-human species; the mapped molecular pathways are human.

How the pathway is wired (the order is not curated; it follows the arrows of the diagram):
1. KE770: Increase, Cytotoxicity (club cells) is linked to [Apoptosis modulation and signaling]
2. KE770: Increase, Cytotoxicity (club cells) -> KE733: Increase, Necrosis (terminal bronchiolar cells)
3. KE733: Increase, Necrosis (terminal bronchiolar cells) -> KE734: Increase, Regenerative cell proliferation (terminal bronchiolar epithelial cells)
4. KE734: Increase, Regenerative cell proliferation (terminal bronchiolar epithelial cells) -> KE735: Increase, Hyperplasia (terminal bronchiolar cells)
5. KE735: Increase, Hyperplasia (terminal bronchiolar cells) -> KE736: Increase, Adenomas/carcinomas (bronchioloalveolar)

Linked pathways: Apoptosis modulation and signaling
Notes on components:
- [Apoptosis modulation and signaling]: molAOP Builder mapping: medium confidence, responsive connection; assessment relationship=responsive, basis=possible, specificity=includes, coverage=minor; approved 2026-08-11T12:29:34.337080
References:
- Martens M et al. (2022) Providing Adverse Outcome Pathways from the AOP-Wiki in a Semantic Web Format to Increase Usability and Accessibility of the Content Appl In Vitro Toxicol. PMID 35388368
- Martens M et al. (2018) Introducing WikiPathways as a Data-Source to Support Adverse Outcome Pathways for Regulatory Risk Assessment of Chemicals and Nanomaterials Front Genet. PMID 30622555